Clobazam
Rattus norvegicus, Comparative Toxicogenomics Database, MeSH D000078306

Interactions in context:
- ABCC2 protein affects the susceptibility to Clobazam (PMID 22982618)
